Pathway: thiamine diphosphate biosynthesis
Organism: Neisseria gonorrhoeae (strain ATCC 700825 / FA 1090)

Class: Cofactor biosynthesis

Member: Phosphomethylpyrimidine synthase, gene thiC (NGO_2041), UniProt Q5F588, EC 4.1.99.17
  5-amino-1-(5-phospho-beta-D-ribosyl)imidazole + S-adenosyl-L-methionine = 4-amino-2-methyl-5-(phosphooxymethyl)pyrimidine + CO + 5'-deoxyadenosine + formate + L-methionine + 3 H(+) [RHEA:24840]
  Cofactors: [4Fe-4S] cluster
  Evidence for the pathway: by sequence model
Member: Thiazole synthase, gene thiG (NGO_2005), UniProt Q5F5C4, EC 2.8.1.10
  [ThiS sulfur-carrier protein]-C-terminal-Gly-aminoethanethioate + 2-iminoacetate + 1-deoxy-D-xylulose 5-phosphate = [ThiS sulfur-carrier protein]-C-terminal Gly-Gly + 2-[(2R,5Z)-2-carboxy-4-methylthiazol-5(2H)-ylidene]ethyl phosphate + 2 H2O + H(+) [RHEA:26297]
  Location: Cytoplasm
  Evidence for the pathway: by sequence model

Sub-pathway: thiamine phosphate from 4-amino-2-methyl-5-diphosphomethylpyrimidine and 4-methyl-5-(2-phosphoethyl)-thiazole
Step 1 of 1: Thiamine-phosphate synthase, gene thiE (NGO_2007), UniProt Q5F5C2, EC 2.5.1.3
  2-[(2R,5Z)-2-carboxy-4-methylthiazol-5(2H)-ylidene]ethyl phosphate + 4-amino-2-methyl-5-(diphosphooxymethyl)pyrimidine + 2 H(+) = thiamine phosphate + CO2 + diphosphate [RHEA:47844]
  2-(2-carboxy-4-methylthiazol-5-yl)ethyl phosphate + 4-amino-2-methyl-5-(diphosphooxymethyl)pyrimidine + 2 H(+) = thiamine phosphate + CO2 + diphosphate [RHEA:47848]
  4-methyl-5-(2-phosphooxyethyl)-thiazole + 4-amino-2-methyl-5-(diphosphooxymethyl)pyrimidine + H(+) = thiamine phosphate + diphosphate [RHEA:22328]
  Cofactors: Mg(2+)
  Function: Condenses 4-methyl-5-(beta-hydroxyethyl)thiazole monophosphate (THZ-P) and 2-methyl-4-amino-5-hydroxymethyl pyrimidine pyrophosphate (HMP-PP) to form thiamine monophosphate (TMP).
  Evidence for the pathway: by sequence model
